# hsa-miR-6511b-3p

Organism: Homo sapiens
Source: miRTarBase
Content: experimentally tested microRNA to target interactions; genes are those of the organism named

Weak evidence from HITS-CLIP, PMID 19536157 (16):
- SLC16A5 (solute carrier family 16 member 5)
- AGO1 (argonaute RISC component 1)
- MED7 (mediator complex subunit 7)
- IL12B (interleukin 12B)
- ZNF207 (zinc finger protein 207)
- RAB31 (RAB31, member RAS oncogene family)
- FAM229B (family with sequence similarity 229 member B)
- TRAF7 (TNF receptor associated factor 7)
- PALS2 (protein associated with LIN7 2, MAGUK p55 family member)
- RCAN2 (regulator of calcineurin 2)
- SRF (serum response factor)
- CLLU1-AS1 (CLLU1 antisense RNA 1)
- SLC25A42 (solute carrier family 25 member 42)
- LAIR1 (leukocyte associated immunoglobulin like receptor 1)
- FRMPD3 (FERM and PDZ domain containing 3)
- CASP10 (caspase 10)

Weak evidence from HITS-CLIP, PMID 23313552 (7):
- NRIP1 (nuclear receptor interacting protein 1)
- SLC35E1 (solute carrier family 35 member E1)
- IER3IP1 (immediate early response 3 interacting protein 1)
- PRY (PTPN13 like Y-linked)
- CNNM3 (cyclin and CBS domain divalent metal cation transport mediator 3)
- PRY2 (PTPN13 like Y-linked 2)
- SPRING1 (SREBF pathway regulator in golgi 1)

Weak evidence from HITS-CLIP, PMID 23824327 (18):
- VPS41 (VPS41 subunit of HOPS complex)
- ZNF324B (zinc finger protein 324B)
- GFPT1 (glutamine--fructose-6-phosphate transaminase 1)
- ADAMTS13 (ADAM metallopeptidase with thrombospondin type 1 motif 13)
- SLC27A4 (solute carrier family 27 member 4)
- WDR3 (WD repeat domain 3)
- GABPB1 (GA binding protein transcription factor subunit beta 1)
- NRIP3 (nuclear receptor interacting protein 3)
- MED18 (mediator complex subunit 18)
- HNRNPK (heterogeneous nuclear ribonucleoprotein K)
- TIMM8A (translocase of inner mitochondrial membrane 8A)
- C6 (complement C6)
- TAB1 (TGF-beta activated kinase 1 (MAP3K7) binding protein 1)
- ZDHHC22 (zDHHC palmitoyltransferase 22)
- CERS6 (ceramide synthase 6)
- JMY (junction mediating and regulatory protein, p53 cofactor)
- CALCOCO2 (calcium binding and coiled-coil domain 2)
- GGT7 (gamma-glutamyltransferase 7)

Weak evidence from HITS-CLIP, PMID 24906430 (2):
- SNX22 (sorting nexin 22)
- CRISPLD2 (cysteine rich secretory protein LCCL domain containing 2)

Weak evidence from HITS-CLIP, PMID 27418678 (4):
- GABPB2 (GA binding protein transcription factor subunit beta 2)
- SNAP47 (synaptosome associated protein 47)
- JAKMIP2 (janus kinase and microtubule interacting protein 2)
- GABRA4 (gamma-aminobutyric acid type A receptor subunit alpha4)

Weak evidence from PAR-CLIP, HITS-CLIP, PMID 21572407 (1):
- MGAT5 (alpha-1,6-mannosylglycoprotein 6-beta-N-acetylglucosaminyltransferase)

Weak evidence from PAR-CLIP, PMID 20371350 (4):
- IL36R (interleukin 36 receptor)
- ZNF195 (zinc finger protein 195)
- ZNF525 (zinc finger protein 525)
- ZNF780A (zinc finger protein 780A)

Weak evidence from PAR-CLIP, PMID 21572407 (2):
CEP55, RUNX1T1

Weak evidence from PAR-CLIP, PMID 22012620 (9):
- ACKR5 (atypical chemokine receptor 5)
- ACTN4 (actinin alpha 4)
- DNAAF3 (dynein axonemal assembly factor 3)
- IPO7 (importin 7)
- MCUR1 (mitochondrial calcium uniporter regulator 1)
- ORMDL3 (ORMDL sphingolipid biosynthesis regulator 3)
- P2RY2 (purinergic receptor P2Y2)
- PGAP4 (post-GPI attachment to proteins GalNAc transferase 4)
- VAV3 (vav guanine nucleotide exchange factor 3)

Weak evidence from PAR-CLIP, PMID 22100165 (2):
RBBP5, HUNK

Weak evidence from PAR-CLIP, PMID 22291592 (2):
- GATA6 (GATA binding protein 6)
- ZBTB40 (zinc finger and BTB domain containing 40)

Weak evidence from PAR-CLIP, PMID 23446348 (3):
BIRC5, ZFP69B, ZNF781

Weak evidence from PAR-CLIP, PMID 23592263 (3):
- CELF1 (CUGBP Elav-like family member 1)
- HSPA6 (heat shock protein family A (Hsp70) member 6)
- MAZ (MYC associated zinc finger protein)

Weak evidence from PAR-CLIP, PMID 26701625 (4):
- AJAP1 (adherens junctions associated protein 1)
- KMT2D (lysine methyltransferase 2D)
- SEMA6B (semaphorin 6B)
- ZNF669 (zinc finger protein 669)

Weak evidence from PAR-CLIP, PMID 27292025 (2):
- ABCF3 (ATP binding cassette subfamily F member 3)
- MRPL51 (mitochondrial ribosomal protein L51)
